EC 3.1.26.4: ribonuclease H (BRENDA) (part 5 of 9)
Reaction: Endonucleolytic cleavage to 5'-phosphomonoester

Schmitt, T.J.; Clark, J.E.; Knotts, T.A. Thermal and mechanical multistate folding of ribonuclease H (2009), J. Chem. Phys., 131, 235101.
Organisms: Escherichia coli
Renaturation: study on thermal and mechanical folding and unfolding mechanisms. Mechanical and thermal unfolding proceed through three stable states that are similar. The one difference between the two regimes is in the transition occurring at the most denaturing conditions. For the thermal case, both secondary and tertiary structures melt. For the mechanical case, the secondary structure of the helices remains largely intact, while the bundle itself unfolds. Of the major secondary structure motifs, alpha-helices are more stable than beta-sheets

Rosta, E.; Woodcock, H.L.; Brooks, B.R.; Hummer, G. Artificial reaction coordinate "tunneling" in free-energy calculations: the catalytic reaction of RNase H (2009), J. Comput. Chem., 30, 1634-1641.
Organisms: Halalkalibacterium halodurans
Reaction and mechanism: Endonucleolytic cleavage to a 5'-phosphomonoester (in the initial attack of the phosphate diester by water, the oxygen-phosphorus distances alone are not sufficient as reaction coordinates, resulting in substantial hysteresis in the proton degrees of freedom and a barrier that is too low. If the proton degrees of freedom are included in an extended reaction coordinate, we obtain a barrier of 21.6 kcal/mol consistent with the experimental rates. As the barrier is approached, the attacking water molecule transfers one of its protons to the O1P oxygen of the phosphate group. At the barrier top, the resulting hydroxide ion forms a penta-coordinated phosphate intermediate)

Connell, K.B.; Miller, E.J.; Marqusee, S. The folding trajectory of RNase H is dominated by its topology and not local stability: a protein engineering study of variants that fold via two-state and three-state mechanisms (2009), J. Mol. Biol., 391, 450-460.
Organisms: Escherichia coli
Variants: D10A (mutation relieves charge repulsion in the periphery of the protein and stabilizes the protein by more than 3 kcal/mol. Comparison with mutant D10A/I53D, reference protein for three-state folding); D10A/I53D (mutations simultaneously destabilize the core and stabilize the periphery of the protein. Comparison with stabilized mutant D10A, reference protein for two-state folding)
Renaturation: comparison of the folding trajectories of the three-state RNase H mutant D10A and the two-state RNase H mutant D10A/I53D, proteins with the same native-state topology but altered regional stability. Both versions of RNase H fold through a similar trajectory with similar high-energy conformations. Mutations in the core and the periphery of the protein affect similar aspects of folding for both variants

Connell, K.B.; Horner, G.A.; Marqusee, S. A single mutation at residue 25 populates the folding intermediate of E. coli RNase H and reveals a highly dynamic partially folded ensemble (2009), J. Mol. Biol., 391, 461-470.
Organisms: Escherichia coli
Protein: rnhA (P0A7Y4)
Variants: I25A (large destabilization, compared to wild-type. Mutant is active and retains a native-like fold. Mutation results in the equilibrium population of the folding intermediate under near-native conditions. The intermediate is undetectable in a series of heteronuclear single quantum coherences, revealing the dynamic nature of this partially unfolded form on the timescale of NMR detection)

Fluiter, K.; Mook, O.R.; Vreijling, J.; Langkjaer, N.; Hojland, T.; Wengel, J.; Baas, F. Filling the gap in LNA antisense oligo gapmers: the effects of unlocked nucleic acid (UNA) and 4-C-hydroxymethyl-DNA modifications on RNase H recruitment and efficacy of an LNA gapmer (2009), Mol. Biosyst., 5, 838-843.
Organisms: Homo sapiens
Substrates and products: both modification by unlocked nucleic acids and 4'-C-hydroxymethyl-DNA gap insertions are compatible with RNase H activity when used sparingly. Multiple 4'-C-hydroxymethyl-DNA modifications are better tolerated by RNase H than multiple unlocked nucleic acid modifications in the gap
Source tissue: 15PC3 cell

Chon, H.; Vassilev, A.; DePamphilis, M.L.; Zhao, Y.; Zhang, J.; Burgers, P.M.; Crouch, R.J.; Cerritelli, S.M. Contributions of the two accessory subunits, RNASEH2B and RNASEH2C, to the activity and properties of the human RNase H2 complex (2009), Nucleic Acids Res., 37, 96-110.
Organisms: Homo sapiens
Protein: RNASEH2B (Q5TBB1), RNASEH2C (Q8TDP1) (isoform RNase H2; RNASEH2B (Q5TBB1): subunit H2B; isoform RNase H2; RNASEH2C (Q8TDP1): subunit H2C; isoform RNase H2)
Substrates and products: DNA12-RNA1-DNA27/DNA40 hybrid + H2O -> ? (product: enzyme cleaves RNA20/DNA20 hybrid and DNA12-RNA1-DNA27/DNA40 hybrid substrates with similar efficiency); poly-rA/poly-dT + H2O -> ? (product: products are short oligonucleotides with very few intermediate-sized oligonucleotides); RNA20/DNA20 hybrid + H2O -> ? (product: enzyme cleaves RNA20/DNA20 hybrid and DNA12-RNA1-DNA27/DNA40 hybrid substrates with similar efficiency)
Metals and ions: Mg2+ (highest activity in presence of 5-10 mM); Mn2+ (0.1-1 mM, 20-30% of maximum activity)
Variants: A177T (mutation in subunit H2B associated with Aicardi-Goutieres' syndrome, near-normal activity); G185V (mutation in subunit H2B associated with Aicardi-Goutieres' syndrome, near-normal activity); G37S (mutation in subunit H2A associated with Aicardi-Goutieres' syndrome, greatly reduced activity and processivity); K143I (mutation in subunit H2C associated with Aicardi-Goutieres' syndrome, near-normal activity); K162T (mutation in subunit H2B associated with Aicardi-Goutieres' syndrome, near-normal activity); R69W (mutation in subunit H2C associated with Aicardi-Goutieres' syndrome, 30-40% of wild-type activity)
Subunits: trimer (heterotrimer of subunits H2A, H2B, H2C, SDS-PAGE and gel filtration)
pH optimum: 8.2-8.8
Cloning: expression in Escherichia coli and in HeLa cell
Purification: recombinant enzyme
Names used: RNase H2

Kauffmann, A.; Campagna, R.; Bartels, C.; Childs-Disney, J. Improvement of RNA secondary structure prediction using RNase H cleavage and randomized oligonucleotides (2009), Nucleic Acids Res., 37, e121.
Organisms: Escherichia coli
Source tissue: commercial preparation
Application: analysis (facile method that identifies single-stranded regions in RNA using short, randomized DNA oligonucleotides and RNase H cleavage. These regions are then used as constraints in secondary structure prediction. This method was used to improve the secondary structure prediction of Escherichia coli 5S rRNA. The addition of constraints from RNase H cleavage improves the prediction to 100% of base pairs. The same method was used to generate secondary structure constraints for yeast tRNAPhe, which is accurately predicted in the absence of constraints to 95%. The method is advantageous over other single-stranded nucleases since RNase H is functional in physiological conditions and can be used for any RNA to identify accessible binding sites for oligonucleotides or small molecules)

Reiling, S.A.; Homma, K.; Asojo, O.A. Purification and crystallization of RNase HIII from Staphylococcus aureus (2011), Acta Crystallogr. Sect. F, 67, 79-82.
Organisms: Staphylococcus aureus, Staphylococcus aureus MRSA252
Natural substrates and products: RNases hydrolyze RNA/DNA in the presence of various divalent cofactors such as Mg2+ and Mn2+ [Staphylococcus aureus, Staphylococcus aureus MRSA252]
Metals and ions: Mg2+ (RNases hydrolyze RNA/DNA in the presence of various divalent cofactors such as Mg2+ and Mn2+) [Staphylococcus aureus]; Mn2+ (RNases hydrolyze RNA/DNA in the presence of various divalent cofactors such as Mg2+ and Mn2+) [Staphylococcus aureus]
Function: physiological function (RNase HIII-type ribonucleases are members of the RNase H group of endonucleases which hydrolyze RNA from RNA/DNA hybrids and are possibly be involved in DNA replication and repair) [Staphylococcus aureus]
Crystal structure: purified recombinant enzyme Sa-RNase HIII, sitting drop vapour diffusion method, 0.004 ml of 3.2 mg/ml protein in PBS containing 137 mM NaCl, 2.7 mM KCl, 10 mM sodium phosphate dibasic, 2 mM potassium phosphate monobasic, pH 7.4, is mixed with 0.002 ml of precipitation solution containing 0.17 M ammonium sulfate, 25.5% w/v PEG 8000, 15% v/v glycerol, and 0.085 M sodium cacodylate pH 6.5, X-ray diffraction structure determination and analysis at 2.59-2.70 A resolution [Staphylococcus aureus]
Cloning: overexpression of N-terminally His-tagged RNase HIII in Escherichia coli strain BL21 CodonPlus (DE3) RIPL [Staphylococcus aureus]
Purification: recombinant N-terminally His-tagged RNase HIII from Escherichia coli strain BL21 CodonPlus (DE3) RIPL by nickel affinity chromatography, dialysis and cleavage of the His-tag by TEV protease [Staphylococcus aureus]
Names used: RNase HIII-type ribonucleases are members of the RNase H group of endonucleases [Staphylococcus aureus]; RNase HIII [Staphylococcus aureus]

Zhan, K.; He, Z.G. Characterization of a new RNase HII and its essential amino acid residues in the archaeon Sulfolobus tokodaii reveals a regulatory C-terminus (2010), Biochemistry (Moscow), 75, 930-937.
Organisms: Sulfurisphaera tokodaii
Substrates and products: the enzyme utilizes hybrid RNA/DNA as a substrate. Cleavage activity of RNase HII with different oligomeric substrates, overview
Metals and ions: Mg2+ (activates); Mn2+ (the activity of wild-type protein is stimulated by Mn2+, whereas this cation significantly inhibits the activity of C-terminal truncated mutant proteins)
Inhibitors (-): Ca2+; Co2+; Mn2+ (the activity of wild-type protein is stimulated by Mn2+, whereas this cation significantly inhibits the activity of C-terminal truncated mutant proteins); Ni2+
Function: the RNase HII contains a regulatory C-terminal tail. The C-terminus might form a short alpha-helix in which two residues, I195 and L196, are essential for the cleavage activity. The C-terminal alpha-helix is likely involved in the Mn2+-dependent substrate cleavage activity through stabilization of a flexible loop structure. Structure and function of both archaeal RNase HII, overview
Variants: D7N (site-directed mutagenesis); E8Q (site-directed mutagenesis); truncated mutant ST0519_1-195 retains only partial activity, while truncated mutant ST0519_1-196 completely loses its activity. Computational analysis of the substrate binding site through construction of diverse truncation mutants, overview
Subunits: the RNase HII contains a regulatory C-terminal tail. The C-terminus might form a short alpha-helix in which two residues, I195 and L196, are essential for the cleavage activity. The C-terminal alpha-helix is likely involved in the Mn2+-dependent substrate cleavage activity through stabilization of a flexible loop structure
pH optimum: 8.5 (assay at)
Temperature optimum: 37-50 °C
Temperature range: 25-70 °C (activity profile)
Names used: RNase HII; ST0519

Ratcliff, K.; Marqusee, S. Identification of residual structure in the unfolded state of ribonuclease H1 from the moderately thermophilic Chlorobium tepidum: comparison with thermophilic and mesophilic homologues (2010), Biochemistry, 49, 5167-5175.
Organisms: Chlorobaculum tepidum, Thermus thermophilus
KM: thermodynamic analyses of chimeric proteins, overview [Chlorobaculum tepidum]; thermodynamic analyses of mutant enzymes, overview [Thermus thermophilus]
Variants: I53A (site-directed mutagenesis) [Chlorobaculum tepidum]; I53D (site-directed mutagenesis) [Chlorobaculum tepidum]; L56A (site-directed mutagenesis) [Chlorobaculum tepidum]; L56D (site-directed mutagenesis) [Chlorobaculum tepidum]; L56S (site-directed mutagenesis) [Thermus thermophilus, Chlorobaculum tepidum]; construction of chimeric proteins of the Thermus thermophilus enzyme with the folding core of Chlorobium tepidum RNaseH, thermal stability analysis, overview [Thermus thermophilus, Chlorobaculum tepidum]
Thermal stability: analysis of thermal unfolding, the folding core of Chlorobium tepidum RNaseH plays an important role in the unfolded state of this protein [Chlorobaculum tepidum]; analysis of thermal unfolding, the folding core of Thermus thermophilus RNaseH plays an important role in the unfolded state of this protein [Thermus thermophilus]
Cloning: expression of recombinant chimeric and point mutant enzymes in Escherichia coli strain BL21(DE3), I53 and L56 point mutants are expressed insolubly in inclusion bodies [Chlorobaculum tepidum]; expression of recombinant chimeric mutant enzyme and of His-tagged mutant L56S in Escherichia coli strain BL21(DE3) [Thermus thermophilus]
Purification: recombinant recombinant chimeric and point mutant enzymes from Escherichia coli strain BL21(DE3) by heparin affinity chromatography [Chlorobaculum tepidum]; recombinant recombinant chimeric mutant enzyme from Escherichia coli strain BL21(DE3) by heparin affinity chromatography, and His-tagged mutant L56S by nickel affinitychromatography [Thermus thermophilus]
Renaturation: recombinant I53 and L56 point mutants after being expressed insolubly in inclusion bodies in Escherichia coli [Chlorobaculum tepidum]
Names used: CtepRNH [Chlorobaculum tepidum]; RNase H [Thermus thermophilus, Chlorobaculum tepidum]; TthRNH [Thermus thermophilus]

Johnson, C.N.; Spring, A.M.; Sergueev, D.; Shaw, B.R.; Germann, M.W. Structural basis of the RNase H1 activity on stereo regular borano phosphonate DNA/RNA hybrids (2011), Biochemistry, 50, 3903-3912.
Organisms: Homo sapiens
Substrates and products: the DNA/RNA duplex SP hybrid is a substrate for the enzyme while the RP hybrid is not. Structure-activity relationship, and NMR analysis of structural features important for enzyme activity, overview. A fully RP BH3 DNA/RNA hybrid might not be a substrate for RNase H1, NMR structure. Structural analysis of stereoregular borano phosphate modifications
Crystal structure: analysis of the crystal structure of human RNase H1 in complex with a DNA/RNA duplex
Names used: RNase H1

Ruhanen, H.; Ushakov, K.; Yasukawa, T. Involvement of DNA ligase III and ribonuclease H1 in mitochondrial DNA replication in cultured human cells (2011), Biochim. Biophys. Acta, 1813, 2000-2007.
Organisms: Homo sapiens
Function: physiological function (RNase H1 is an indispensable protein for Okazaki fragment processing in human mtDNA replication)
Localisation: mitochondrion
Source tissue: osteosarcoma cell (thymidine kinase 1-deficient osteosarcoma cell line)
Variants: knockdown of RNase H1, but neither of FEN1 nor DNA2, inhibits the recovery of mtDNA copy number
Names used: ribonuclease H1

Jongruja, N.; You, D.J.; Kanaya, E.; Koga, Y.; Takano, K.; Kanaya, S. The N-terminal hybrid binding domain of RNase HI from Thermotoga maritima is important for substrate binding and Mg2+-dependent activity (2010), FEBS J., 277, 4474-4489.
Organisms: Thermotoga maritima
Protein: TM_1296 (Q9X122)
Natural substrates and products: ribonuclease H is an enzyme that specifically cleaves RNA of RNA?DNA hybrids
Substrates and products: D13-R4-D12-D29 hybrid + H2O -> ?; M13 DNA/RNA hybrid + H2O -> ?; determination of cleavage-site specificity, overview
Metals and ions: KCl (activates, best at 50 mM for the full-length enzyme, and at 10 mM for the C-terminal domain); Mg2+ (dependent on); Mn2+ (activates, less active than Mg2+); Tma-RNase HI prefers Mg2+ to Mn2+ for activity, and specifically loses most of the Mg2+-dependent activity on removal of the hybrid binding domain and 87% of it by the mutation at the hybrid binding domain. Activity profiles of different metals and salt concentrations
KM: 0.00039 mM for M13 DNA/RNA hybrid (wild-type enzyme, pH 9.0, 30°C, in presence of 50 mM KCl)
Specific activity: 0.48 µmol/min/mg (substrate M13 DNA/RNA hybrid, enzyme mutant W22A, pH 9.0, 30°C, in presence of 50 mM KCl); 3.6 µmol/min/mg (substrate M13 DNA/RNA hybrid, wild-type enzyme, pH 9.0, 30°C, in presence of 50 mM KCl)
Function: the C-terminal RNase H domain loses the ability to suppress the RNase H deficiency of an Escherichia coli rnhA mutant, the hybrid binding domain is responsible for in vivo RNase H activity
Variants: the C-terminal RNase H domain loses the ability to suppress the RNase H deficiency of an Escherichia coli rnhA mutant. The substrate binding affinity of Tma-RNase HI is greatly reduced on removal of the hybrid binding domain or the mutation; W22A (site-directed mutagenesis, located in the hybrid binding domain)
Subunits: Tma-RNase HI contains a hybrid binding domain at the N-terminal region. Analysis for interaction between the C-terminal and the hybrid binding domains, overview
pH optimum: 9 (assay at)
Temperature optimum: 30 °C (assay at)
Cloning: RNase HI sequence comparisons, expression of wild-type and mutant enzymes in Escherichia coli
Names used: RNase H; RNase HI

Miyashita, S.; Tadokoro, T.; Angkawidjaja, C.; You, D.J.; Koga, Y.; Takano, K.; Kanaya, S. Identification of the substrate binding site in the N-terminal TBP-like domain of RNase H3 (2011), FEBS Lett., 585, 2313-2317.
Organisms: Geobacillus stearothermophilus
Protein: rnhC (Q6L6Q4)
Natural substrates and products: RNase H specifically hydrolyzes the RNA strand of RNA/DNA hybrids in the presence of divalent metal ions, such as Mg2+ and Mn2+
Substrates and products: M13 DNA/RNA hybrid + H2O -> ? (substrate is 3H-labeled M13 DNA/RNA hybrid); model for the complex between Bst-RNase H3 and RNA/DNA hybrid and substrate binding mechanism, overview
Metals and ions: Mg2+ (activates, required); Mn2+ (activates, required)
KM: kinetics of recombinant wild-type and mutant enzymes, overview; 0.00082 mM for M13 DNA/RNA hybrid (pH 8.5, 30°C, Mg2+, recombinant wild-type enzyme); 0.0013 mM for M13 DNA/RNA hybrid (pH 8.5, 30°C, Mg2+, recombinant mutant K50A); 0.0014 mM for M13 DNA/RNA hybrid (pH 8.5, 30°C, Mg2+, recombinant mutant V42A)
Specific activity: 0.04 µmol/min/mg (purified mutant Y46A, in presence of Mn2+, pH 8.5, 30°C); 0.046 µmol/min/mg (purified mutant Y46A, in presence of Mg2+, pH 8.5, 30°C); 0.06 µmol/min/mg (purified mutant Q54A, in presence of Mn2+, pH 8.5, 30°C); 0.068 µmol/min/mg (purified mutant Q54A, in presence of Mg2+, pH 8.5, 30°C); 0.55 µmol/min/mg (purified mutant S48A, in presence of Mn2+, pH 8.5, 30°C); 0.59 µmol/min/mg (purified mutant L52A, in presence of Mg2+, pH 8.5, 30°C); 0.61 µmol/min/mg (purified mutant S48A, in presence of Mg2+, pH 8.5, 30°C); 1.1 µmol/min/mg (purified wild-type enzyme, in presence of Mn2+, pH 8.5, 30°C); 1.2 µmol/min/mg (purified mutant K50A, in presence of Mn2+, pH 8.5, 30°C); 1.5 µmol/min/mg (purified mutant V42A, in presence of Mg2+, pH 8.5, 30°C); 1.6 µmol/min/mg (purified mutant K50A, in presence of Mg2+, pH 8.5, 30°C); 1.9 µmol/min/mg (purified wild-type enzyme, in presence of Mg2+, pH 8.5, 30°C)
Function: the substrate binding site is located in the N-terminal TBP-like domain of RNase H3. The N-terminal domain of RNase H3 uses the flat surface of the b-sheet for substrate binding as TBP to bind DNA. This domain may greatly change conformation upon substrate binding
Variants: K50A (site-directed mutagenesis, the mutant shows reduced activity compared to the wild-type enzyme); L52A (site-directed mutagenesis, the mutant shows reduced activity compared to the wild-type enzyme); construction of mutant proteins of the intact protein and isolated N-domain, in which six of the seventeen residues corresponding to those involved in DNA binding of TBP are individually mutated to Ala. All of the mutants exhibit decreased enzymatic activities and/or substrate-binding affinities when compared to those of the parent proteins; Q54A (site-directed mutagenesis, the mutant shows reduced activity compared to the wild-type enzyme); S48A (site-directed mutagenesis, the mutant shows reduced activity compared to the wild-type enzyme); V42A (site-directed mutagenesis, the mutant shows reduced activity compared to the wild-type enzyme); Y46A (site-directed mutagenesis, the mutant shows reduced activity compared to the wild-type enzyme)
pH optimum: 8.5 (assay at)
Temperature optimum: 30 °C (assay at)
Crystal structure: purified recombinant mutant Q54A-RNase H3 enzyme, X-ray diffraction structure determination and analysis at 2.6 A resolution
Cloning: overexpression of wild-type and mutant enzymes in Escherichia coli strain MIC2067(DE3)
Purification: recombinant wild-type and mutant enzymes from Escherichia coli strain MIC2067(DE3)
Names used: ribonuclease H3; RNase H3

Le Laz, S.; Le Goaziou, A.; Henneke, G. Structure-specific nuclease activities of Pyrococcus abyssi RNase HII (2010), J. Bacteriol., 192, 3689-3698.
Organisms: Pyrococcus abyssi
Protein: gene PAB0352
Natural substrates and products: RNA-DNA/DNA hybrid + H2O -> ? (PabRNase HII acts as a specific endonuclease on RNA-DNA/DNA duplexes. Specific cleavage, one nucleotide upstream of the RNA-DNA junction, occurs on a substrate in which RNA initiators is fully annealed to the cDNA template. Additionally, PabRNase HII cleaves a single ribonucleotide embedded in a double-stranded DNA)
Metals and ions: Mg2+ (the type 2 RNase H is an Mg2+ and alkaline pH-dependent enzyme)
Inhibitors (-): a 5' RNA flap Okazaki fragment intermediate impairs PabRNase HII endonuclease activity. Introduction of mismatches into the RNA portion near the RNA-DNA junction decreases both the specificity and the efficiency of cleavage by PabRNase HII
KM: 0.0005 mM for RNA-DNA/DNA hybrid (pH 8.0, 37°C, purified recombinant His-tagged enzyme)
kcat: 0.093 s-1 for RNA-DNA/DNA hybrid (pH 8.0, 37°C, purified recombinant His-tagged enzyme)
kcat/KM: 185.7 mM-1 s-1 for RNA-DNA/DNA hybrid (pH 8.0, 37°C, purified recombinant His-tagged enzyme)
Function: the type 2 RNase H is an Mg2+- and alkaline pH-dependent enzyme
pH optimum: the type 2 RNase H is an Mg2+- and alkaline pH-dependent enzyme; 8 (assay at)
Temperature optimum: 37 °C (assay at)
Cloning: gene PAB0352
Names used: RNase HII (an archaeal type 2 RNase H); type 2 RNase H

Reijns, M.A.; Bubeck, D.; Gibson, L.C.; Graham, S.C.; Baillie, G.S.; Jones, E.Y.; Jackson, A.P. The structure of the human RNase H2 complex defines key interaction interfaces relevant to enzyme function and human disease (2011), J. Biol. Chem., 286, 10530-10539.
Organisms: Homo sapiens
Protein: RNASEH2A (O75792)
Natural substrates and products: the eukaryotic RNase H2 heterotrimeric complex recognizes RNA/DNA hybrids and 5'RNA-DNA3'/DNA junction hybrids as substrates with similar efficiency
Substrates and products: D14R1D3:DNA18 + H2O -> ?; RNA18:DNA18 + H2O -> ?
KM: substrate hydrolysis by RNase H2 follows Michaelis-Menten kinetics; 0.000027 mM for D14R1D3:DNA18 (mutant R291H, pH 8.0, temperature not specified in the publication); 0.000028 mM for D14R1D3:DNA18 (wild-type enzyme, pH 8.0, temperature not specified in the publication); 0.00003 mM for D14R1D3:DNA18 (mutant K143I, pH 8.0, temperature not specified in the publication); 0.000143 mM for RNA18:DNA18 (wild-type enzyme, pH 8.0, temperature not specified in the publication); 0.000144 mM for RNA18:DNA18 (mutant R291H, pH 8.0, temperature not specified in the publication); 0.000158 mM for RNA18:DNA18 (mutant K143I, pH 8.0, temperature not specified in the publication)
kcat: 0.158 s-1 for D14R1D3:DNA18 (mutant R291H, pH 8.0, temperature not specified in the publication); 0.35 s-1 for D14R1D3:DNA18 (mutant K143I, pH 8.0, temperature not specified in the publication); 0.4 s-1 for D14R1D3:DNA18 (wild-type enzyme, pH 8.0, temperature not specified in the publication); 0.983 s-1 for RNA18:DNA18 (mutant R291H, pH 8.0, temperature not specified in the publication); 2.1 s-1 for RNA18:DNA18 (mutant K143I, pH 8.0, temperature not specified in the publication); 3.48 s-1 for RNA18:DNA18 (wild-type enzyme, pH 8.0, temperature not specified in the publication)
kcat/KM: 5 mM-1 s-1 for D14R1D3:DNA18 (mutant R291H, pH 8.0, temperature not specified in the publication); 6.67 mM-1 s-1 for RNA18:DNA18 (mutant R291H, pH 8.0, temperature not specified in the publication); 11.67 mM-1 s-1 for D14R1D3:DNA18 (mutant K143I, pH 8.0, temperature not specified in the publication); 13.33 mM-1 s-1 for RNA18:DNA18 (mutant K143I, pH 8.0, temperature not specified in the publication); 15 mM-1 s-1 for D14R1D3:DNA18 (wild-type enzyme, pH 8.0, temperature not specified in the publication); 25 mM-1 s-1 for RNA18:DNA18 (wild-type enzyme, pH 8.0, temperature not specified in the publication)
Function: malfunction (mutations in each of the three RNase H2 subunits are implicated in a human auto-inflammatory disorder, Aicardi-Goutieres syndrome, AGS); the RNASEH2A C-terminus is a eukaryotic adaptation for binding the two accessory subunits, with residues within it required for enzymatic activity. This C-terminal extension interacts with the RNASEH2C C terminus and both are necessary to form a stable, enzymatically active heterotrimer; physiological function (ribonuclease H2 is the major nuclear enzyme involved in the degradation of RNA/DNA hybrids and removal of ribonucleotides misincorporated in genomic DNA)
Variants: A177T (naturally occuring mutation in subunit RNASEH2B, the mutation is involved in auto-inflammatory disorder, Aicardi-Goutieres syndrome, AGS. The mutation disrupts the interface between a RNASEH2B alpha-helix and the RNASEH2C kinked helix); D169A (active site residue mutation in subunit RNASEH2A); D34A (active site residue mutation in subunit RNASEH2A); K143I (naturally occuring mutation in subunit RNASEH2C, the mutation is involved in auto-inflammatory disorder, Aicardi-Goutieres syndrome, AGS); P138L (naturally occuring mutation in subunit RNASEH2C, the mutation is involved in auto-inflammatory disorder, Aicardi-Goutieres syndrome, AGS); P151S (naturally occuring mutation in subunit RNASEH2C, the mutation is involved in auto-inflammatory disorder, Aicardi-Goutieres syndrome, AGS); P76L (naturally occuring mutation in subunit RNASEH2C, the mutation is involved in auto-inflammatory disorder, Aicardi-Goutieres syndrome, AGS); R291H (naturally occuring mutation in subunit RNASEH2A, the mutation is involved in auto-inflammatory disorder, Aicardi-Goutieres syndrome, AGS); R69W (naturally occuring mutation in subunit RNASEH2C, the mutation is involved in auto-inflammatory disorder, Aicardi-Goutieres syndrome, AGS)
Subunits: heterotrimer (arrangement of subunits to form an enzymatically active complex, structure of the heterotrimeric RNase H2 complex, overview)
pH optimum: 8 (assay at)
Crystal structure: purified recombinant subunts in a complex containing RNASEH2B residues 2-226, full-length RNASEH2C, and RNASEH2A with catalytic site mutations D34A and D169A, X-ray diffraction structure determination and analysis at 4.1-4.4 A resolution
Cloning: simultaneous expression of GST-tagged RNASEH2B, and untagged RNASEH2A and RNASEH2C subunits from vector pGEX6P1 as polycistronic construct, in Escherichia coli strain Rosetta-2
Names used: ribonuclease H2; RNase H2; RNASEH2A

Figiel, M.; Chon, H.; Cerritelli, S.M.; Cybulska, M.; Crouch, R.J.; Nowotny, M. The structural and biochemical characterization of human RNase H2 complex reveals the molecular basis for substrate recognition and Aicardi-Goutieres syndrome defects (2011), J. Biol. Chem., 286, 10540-10550.
Organisms: Homo sapiens
Natural substrates and products: additional information; comment, then products: the eukaryotic RNase H2 heterotrimeric complex recognizes RNA/DNA hybrids and 5'RNA-DNA3'/DNA junction hybrids as substrates with similar efficiency (not stated)
Substrates and products: the eukaryotic RNase H2 heterotrimeric complex recognizes RNA/DNA hybrids and 5'RNA-DNA3'/DNA junction hybrids as substrates with similar efficiency; products: (not stated); substrate is [alpha-32P]ATP-labeled poly(rA)/poly(dT); products: (not stated)
Metals and ions: Mg2+ required, best at 10 mM; Mn2+ required, best at 1 mM
Function: physiological function RNase H2 cleaves RNA sequences that are part of RNA/DNA hybrids or that are incorporated into DNA, thus, preventing genomic instability and the accumulation of aberrant nucleic acid, which in humans induces Aicardi-Goutieres syndrome, a severe autoimmune disorder
Variants: A177T naturally occuring mutation in subunit B, the mutation is involved in auto-inflammatory disorder, Aicardi-Goutieres syndrome, AGS; D2Y/L3P naturally occuring mutation in subunit A, the mutation is involved in auto-inflammatory disorder, Aicardi-Goutieres syndrome, AGS; D39Y naturally occuring mutation in subunit C, the mutation is involved in auto-inflammatory disorder, Aicardi-Goutieres syndrome, AGS; F230L naturally occuring mutation in subunit A, the mutation is involved in auto-inflammatory disorder, Aicardi-Goutieres syndrome, AGS; G37S naturally occuring mutation in subunit A, the mutation is involved in auto-inflammatory disorder, Aicardi-Goutieres syndrome, AGS; G83S naturally occuring mutation in subunit B, the mutation is involved in auto-inflammatory disorder, Aicardi-Goutieres syndrome, AGS; H86R naturally occuring mutation in subunit B, the mutation is involved in auto-inflammatory disorder, Aicardi-Goutieres syndrome, AGS; K143I naturally occuring mutation in subunit C, the mutation is involved in auto-inflammatory disorder, Aicardi-Goutieres syndrome, AGS; K162T naturally occuring mutation in subunit B, the mutation is involved in auto-inflammatory disorder, Aicardi-Goutieres syndrome, AGS; L138F naturally occuring mutation in subunit B, the mutation is involved in auto-inflammatory disorder, Aicardi-Goutieres syndrome, AGS; L60R naturally occuring mutation in subunit B, the mutation is involved in auto-inflammatory disorder, Aicardi-Goutieres syndrome, AGS; mapping of the positions of 29 mutations found in Aicardi-Goutieres syndrome patients, possible effects of these mutations on the protein stability and function, overview. Construction of deletion mutants AB14–233C and ABDELTAPIPC, deletion mutant AB14-233C crystallizes more readily than the AB-PIPC and yields larger and regular crystals; P138L naturally occuring mutation in subunit C, the mutation is involved in auto-inflammatory disorder, Aicardi-Goutieres syndrome, AGS; P151S naturally occuring mutation in subunit C, the mutation is involved in auto-inflammatory disorder, Aicardi-Goutieres syndrome, AGS; P43H naturally occuring mutation in subunit B, the mutation is involved in auto-inflammatory disorder, Aicardi-Goutieres syndrome, AGS; P76L naturally occuring mutation in subunit C, the mutation is involved in auto-inflammatory disorder, Aicardi-Goutieres syndrome, AGS; R108W naturally occuring mutation in subunit A, the mutation is involved in auto-inflammatory disorder, Aicardi-Goutieres syndrome, AGS; R13H naturally occuring mutation in subunit C, the mutation is involved in auto-inflammatory disorder, Aicardi-Goutieres syndrome, AGS; R186W naturally occuring mutation in subunit A, the mutation is involved in auto-inflammatory disorder, Aicardi-Goutieres syndrome, AGS; R235Q naturally occuring mutation in subunit A, the mutation is involved in auto-inflammatory disorder, Aicardi-Goutieres syndrome, AGS; R291H naturally occuring mutation in subunit A, the mutation is involved in auto-inflammatory disorder, Aicardi-Goutieres syndrome, AGS; R69W naturally occuring mutation in subunit C, the mutation is involved in auto-inflammatory disorder, Aicardi-Goutieres syndrome, AGS; S159I naturally occuring mutation in subunit B, the mutation is involved in auto-inflammatory disorder, Aicardi-Goutieres syndrome, AGS; S229P naturally occuring mutation in subunit B, the mutation is involved in auto-inflammatory disorder, Aicardi-Goutieres syndrome, AGS; T163I naturally occuring mutation in subunit B, the mutation is involved in auto-inflammatory disorder, Aicardi-Goutieres syndrome, AGS; T240M naturally occuring mutation in subunit A, the mutation is involved in auto-inflammatory disorder, Aicardi-Goutieres syndrome, AGS; V183M naturally occuring mutation in subunit B, the mutation is involved in auto-inflammatory disorder, Aicardi-Goutieres syndrome, AGS; V185G naturally occuring mutation in subunit B, the mutation is involved in auto-inflammatory disorder, Aicardi-Goutieres syndrome, AGS
Variants: W73L naturally occuring mutation in subunit B, the mutation is involved in auto-inflammatory disorder, Aicardi-Goutieres syndrome, AGS; Y219H naturally occuring mutation in subunit B, the mutation is involved in auto-inflammatory disorder, Aicardi-Goutieres syndrome, AGS
Crystal structure: recombinant deletion mutant AB14-233C, sitting drop vapor diffusion method at 18°C, from 0.1 M MgCl2, 15% PEG 3350, 0.1 M Bis-Tris, pH 5.5, and 2 mM reduced glutathione, X-ray diffraction structure determination and analysis at 3.1 A resolution, molecular replacement
Names used: RNase H2
Temperature Stability [°C]: comparison of thermostability of wild-type and mutant enzymes, overview
pH Optimum: 7.9 assay at